MNXR202406: reaction in the MetaNetX namespace

Reaction: S-adenosyl-L-homocysteine (MNXM1102167) + (11R)-methyl carlactonoate (MNXM1378838) = S-adenosyl-L-methionine (MNXM1363767) + (11R)-carlactonoate (MNXM1378836)
Mass and charge balanced.

The same reaction in each source database:
- Rhea 76103: (11R)-carlactonoate + S-adenosyl-L-methionine = (11R)-methyl carlactonoate + S-adenosyl-L-homocysteine
